RLIM: pathway-derived functional interactions
Reactome functional interaction network. Organism: Homo sapiens.

- RLIM acts on [catalysis, same complex, shared input] UBE2A.
- RLIM acts on and is acted on by [catalysis, same complex, shared input] RPS27A, UBA52, UBB, UBC.
- RLIM acts on and is acted on by [catalysis, shared input] BTRC, CCNF, CUL1, DTX3L, FBXL12, FBXL13, FBXL14, FBXL15, FBXL16, FBXL18, FBXL19, FBXL20, FBXL21P, FBXL22, FBXL3, FBXL4, FBXL5, FBXL7, FBXL8, FBXO10, FBXO11, FBXO15, FBXO17, FBXO2, FBXO21, FBXO22, FBXO27, FBXO30, FBXO31, FBXO32, FBXO4, FBXO40, FBXO41, FBXO44, FBXO6, FBXO7, FBXO9, FBXW10, FBXW11, FBXW12, FBXW2, FBXW4, FBXW5, FBXW7, FBXW8, FBXW9, HECTD2, HERC5, HERC6, HUWE1, LMO7, LONRF1, MIB2, MYLIP, NEDD4L, RBBP6, RBCK1, RBX1, RNF114, RNF115, RNF144B, RNF19A, RNF19B, RNF213, RNF217, SIAH1, SIAH2, SKP1, SKP2, SMURF2, SPSB1, TRIM21, TRIM36, TRIM69, TRIP12, UBR2, UNKL, WSB1, ZNRF1, ZNRF2.